1,8-cineole synthase
Rhea reaction RHEA:32543

Enzyme classification: EC 4.2.3.108, 1,8-cineole synthase
Equation: (2E)-geranyl diphosphate + H2O = 1,8-cineole + diphosphate
Left side:
- (2E)-geranyl diphosphate [geranyl diphosphate(3−)]: CHEBI:58057; formula C10H17O7P2, charge -3; SMILES CC(C)=CCC/C(C)=C/COP(=O)([O-])OP(=O)([O-])[O-]
- H2O [water]: CHEBI:15377; formula H2O, charge 0; SMILES O
Right side:
- 1,8-cineole: CHEBI:27961; formula C10H18O, charge 0; SMILES CC1(C)O[C@]2(C)CC[C@H]1CC2
- diphosphate [diphosphate(3−)]: CHEBI:33019; formula HO7P2, charge -3; SMILES O=P([O-])([O-])OP(=O)([O-])O
Reaction SMILES (left to right): CC(C)=CCC/C(C)=C/COP(=O)([O-])OP(=O)([O-])[O-].[H]O[H]>>CC1(C)O[C@]2(C)CC[C@H]1CC2.O=P([O-])([O-])OP(=O)([O-])O
Status: approved, chemically balanced.
Gene Ontology function: GO:0102313 1,8-cineole synthase activity
Cross-references: MetaCyc RXN-12980; KEGG R09964

Enzymes curated in Swiss-Prot (12 proteins, 11 organisms):
- Arabidopsis thaliana (Mouse-ear cress): TPS27, 1,8-cineole synthase 1, chloroplastic (P0DI76; experimental; PMID:15299125); TPS23, 1,8-cineole synthase 2, chloroplastic (P0DI77; experimental; PMID:15299125)
- Nicotiana alata (Winged tobacco) (Persian tobacco): TER, Terpineol synthase, chloroplastic (H6WZF2; physiological direction left-to-right; experimental; PMID:21527560)
- Nicotiana langsdorffii (Langsdorff's tobacco): TER, Terpineol synthase, chloroplastic (H2ELN1; physiological direction left-to-right; experimental; PMID:21527560)
- Nicotiana suaveolens (Australian tobacco): CIN, 1,8-cineol synthase, chloroplastic (A5Y5L5; physiological direction left-to-right; experimental; PMID:17611797)
- Picea engelmannii x Picea glauca (Hybrid white spruce): TPS-Cin, 1,8-cineole synthase, chloroplastic (F2XF98; experimental; PMID:21385377)
- Picea glauca (White spruce) (Pinus glauca): TPS-Cin, 1,8-cineole synthase, chloroplastic (F2XFA2; experimental; PMID:21385377)
- Picea sitchensis (Sitka spruce) (Pinus sitchensis): TPS-Cin, 1,8-cineole synthase, chloroplastic (C0PT35; experimental; PMID:21385377)
- Pinus contorta (Shore pine) (Lodgepole pine): TPS-1,8cin, Alpha terpineol synthase, chloroplastic (R9QMZ0; physiological direction left-to-right; experimental; PMID:23679205)
- Salvia fruticosa (Greek sage): CinS1, Cineole synthase 1, chloroplastic (A6XH05; physiological direction left-to-right; experimental; PMID:17557809)
- Salvia officinalis (Sage): 1,8-cineole synthase, chloroplastic (O81191; experimental; PMID:9614092)
- Streptomyces clavuligerus: cnsA, 1,8-cineole synthase (B5GMG2; experimental; PMID:21726035, PMID:28144299, PMID:28966840)

Literature: PMID:15299125, PMID:21385377, PMID:20399476, PMID:12941302, PMID:9614092, PMID:8117108
